st3gal7 (ZFIN:ZDB-GENE-060322-2)
GO-CAM causal activity model. Organism: Danio rerio.

Annotated activities:
- st3gal7 has exo-alpha-sialidase activity [PMID 19542236]
- st3gal7 has lactosylceramide alpha-2,3-sialyltransferase activity [PMID 19542236]